Pathway figure: OCA-reversed bile acid taurocholate linked disordered serum metabolites to anxiety-like behavior in HFHS diet mice
Paper: Obeticholic Acid Inhibits Anxiety via Alleviating Gut Microbiota-Mediated Microglia Accumulation in the Brain of High-Fat High-Sugar Diet Mice. Li Wu, et al. Nutrients. 2021 Mar;13(3):940. PMC7999854, F8

Caption: OCA-reversed bile acid taurocholate linked disordered serum metabolites to anxiety-like behavior in HFHS diet mice. Correlation network exhibited that microbial metabolites, including bile acid taurocholate and indole derivatives of tryptophan metabolites, linked the metabolic disturbance to anxiety in HFHS diet mice, which were improved by OCA supplementation. Note: The serum metabolites are color-coded according to the KEGG pathway mapping results, and metabolites marked with black color are increased, and white are decreased in HFHS diet mice. Positive correlations are illustrated as red lines and negative correlations as green lines. Abbreviations: HFHS, high-fat high-sugar; OCA, obeticholic acid; KEGG, Kyoto Encyclopedia of Genes and Genomes.
